An enzyme

[Reaction]
RH + HBr + H2O2 = RBr + 2 H2O

[Reactions in KEGG]
Alkane + Hydrobromic acid + Hydrogen peroxide <=> RBr + 2 H2O (R09505)

[Substrates]
RH; HBr; H2O2

[Products]
RBr; H2O

The enzyme described above: bromide peroxidase
EC 1.11.1.18
Class: Oxidoreductases > Acting on a peroxide as acceptor > Peroxidases
Systematic name: bromide:hydrogen-peroxide oxidoreductase
Also called: bromoperoxidase; haloperoxidase (ambiguous); eosinophil peroxidase

[Comment]
Bromoperoxidases of red and brown marine algae (Rhodophyta and Phaeophyta) contain vanadate. They catalyse the bromination of a range of organic molecules such as sesquiterpenes, forming stable C-Br bonds. Bromoperoxidases also oxidize iodides.

[Orthologs]
bromide peroxidase (VBPO, K20206)

[History]
EC 1.11.1.18 created 2010

[References]
De Boer E et al. Vanadium(v) as an essential element for haloperoxidase activity in marine brown-algae - purification and characterization of a vanadium(V)-containing bromoperoxidase from Laminaria saccharina. Biochim Biophys Acta 872:104-115 (1986)
Tromp MG et al. Some structural aspects of vanadium bromoperoxidase from Ascophyllum nodosum. Biochim Biophys Acta 1040:192-8 (1990) PMID:2400770
Isupov MN et al. Crystal structure of dodecameric vanadium-dependent bromoperoxidase from the red algae Corallina officinalis. J Mol Biol 299:1035-49 (2000) PMID:10843856
Carter-Franklin JN and Butler A. Vanadium bromoperoxidase-catalyzed biosynthesis of halogenated marine natural products. J Am Chem Soc 126:15060-6 (2004) PMID:15548002
Ohshiro T et al. Modification of halogen specificity of a vanadium-dependent bromoperoxidase. Protein Sci 13:1566-71 (2004) PMID:15133166
